Organism: Yersinia pseudotuberculosis serotype I (strain IP32953)

Sub-pathway: L-histidine from 5-phospho-alpha-D-ribose 1-diphosphate
Step 1 of 9: ATP phosphoribosyltransferase, gene hisG (YPTB1562), UniProt Q66C48, EC 2.4.2.17
  1-(5-phospho-beta-D-ribosyl)-ATP + diphosphate = 5-phospho-alpha-D-ribose 1-diphosphate + ATP [RHEA:18473]
  Cofactors: Mg(2+)
  Regulation: Feedback inhibited by histidine.
  Location: Cytoplasm
  Evidence for the pathway: by sequence model
Step 4 of 9: 1-(5-phosphoribosyl)-5-[(5-phosphoribosylamino)methylideneamino] imidazole-4-carboxamide isomerase, gene hisA (YPTB1557), UniProt Q66C53, EC 5.3.1.16
  1-(5-phospho-beta-D-ribosyl)-5-[(5-phospho-beta-D-ribosylamino)methylideneamino]imidazole-4-carboxamide = 5-[(5-phospho-1-deoxy-D-ribulos-1-ylimino)methylamino]-1-(5-phospho-beta-D-ribosyl)imidazole-4-carboxamide [RHEA:15469]
  Location: Cytoplasm
  Evidence for the pathway: by sequence model
Step 5 of 9: Imidazole glycerol phosphate synthase subunit HisF, gene hisF (YPTB1556), UniProt Q66C54, EC 4.3.2.10
  5-[(5-phospho-1-deoxy-D-ribulos-1-ylimino)methylamino]-1-(5-phospho-beta-D-ribosyl)imidazole-4-carboxamide + L-glutamine = D-erythro-1-(imidazol-4-yl)glycerol 3-phosphate + 5-amino-1-(5-phospho-beta-D-ribosyl)imidazole-4-carboxamide + L-glutamate + H(+) [RHEA:24793]
  Location: Cytoplasm
  Function: IGPS catalyzes the conversion of PRFAR and glutamine to IGP, AICAR and glutamate. The HisF subunit catalyzes the cyclization activity that produces IGP and AICAR from PRFAR using the ammonia provided by the HisH subunit.
  Evidence for the pathway: by sequence model
Step 5 of 9: Imidazole glycerol phosphate synthase subunit HisH, gene hisH (YPTB1558), UniProt Q66C52, EC 4.3.2.10, 3.5.1.2
  5-[(5-phospho-1-deoxy-D-ribulos-1-ylimino)methylamino]-1-(5-phospho-beta-D-ribosyl)imidazole-4-carboxamide + L-glutamine = D-erythro-1-(imidazol-4-yl)glycerol 3-phosphate + 5-amino-1-(5-phospho-beta-D-ribosyl)imidazole-4-carboxamide + L-glutamate + H(+) [RHEA:24793]
  L-glutamine + H2O = L-glutamate + NH4(+) [RHEA:15889]
  Location: Cytoplasm
  Evidence for the pathway: by sequence model
Step 6 of 9: Histidine biosynthesis bifunctional protein HisB, gene hisB (YPTB1559), UniProt Q66C51, EC 3.1.3.15, 4.2.1.19
  D-erythro-1-(imidazol-4-yl)glycerol 3-phosphate = 3-(imidazol-4-yl)-2-oxopropyl phosphate + H2O [RHEA:11040]
  L-histidinol phosphate + H2O = L-histidinol + phosphate [RHEA:14465]
  Cofactors: Mg(2+), Zn(2+)
  Location: Cytoplasm
  Evidence for the pathway: by sequence model
Step 7 of 9: Histidinol-phosphate aminotransferase, gene hisC (YPTB1560), UniProt Q66C50, EC 2.6.1.9
  L-histidinol phosphate + 2-oxoglutarate = 3-(imidazol-4-yl)-2-oxopropyl phosphate + L-glutamate [RHEA:23744]
  Cofactors: pyridoxal 5'-phosphate
  Evidence for the pathway: by sequence model
Step 8 of 9: Histidine biosynthesis bifunctional protein HisB, gene hisB (YPTB1559), UniProt Q66C51, EC 3.1.3.15, 4.2.1.19
  D-erythro-1-(imidazol-4-yl)glycerol 3-phosphate = 3-(imidazol-4-yl)-2-oxopropyl phosphate + H2O [RHEA:11040]
  L-histidinol phosphate + H2O = L-histidinol + phosphate [RHEA:14465]
  Cofactors: Mg(2+), Zn(2+)
  Location: Cytoplasm
  Evidence for the pathway: by sequence model
Step 9 of 9: Histidinol dehydrogenase, gene hisD (YPTB1561), UniProt Q66C49, EC 1.1.1.23
  L-histidinol + 2 NAD(+) + H2O = L-histidine + 2 NADH + 3 H(+) [RHEA:20641]
  Cofactors: Zn(2+)
  Evidence for the pathway: by sequence model

Pathway: L-histidine biosynthesis (amino-acid biosynthesis) in Yersinia pseudotuberculosis serotype I (strain IP32953).
